Reaction: 3-O-methyl-L-dopa (MNXM10073) [side 1] = 3-O-methyl-L-dopa (MNXM10073) [side 2]
Mass and charge balanced. Transport between compartments.
Compounds:
- 3-O-methyl-L-dopa (MNXM10073; chebi:133668), C10H13NO4, charge 0, SMILES COC1=C(O)C=CC(C[C@H]([NH3+])C(=O)[O-])=C1

The same reaction in each source database:
- BiGG: 3-O-methyldopa [mitochondrion] = 3-O-methyldopa [cytosol]
- BiGG: 3-O-methyldopa [model boundary] = 3-O-methyldopa [extracellular]
- VMH: 3-O-methyldopa [cytosol] => 3-O-methyldopa [mitochondrion]

Names: Transport of 3-Methoxy-Tyrosine into Mitochondrial; Exchange of 3-O-Methyldopa

Source identifiers: BiGG CE2176tm, BiGG EX_CE2176_e, VMH CE2176tm
MetaNetX MNXR155153
